Pathway: FAP: SIRT1
Organism: Homo sapiens
SIGNOR pathway: SIGNOR-FapSIR

SIRT1 (sirtuin 1) was originally identified as a NAD-dependent histone deacetylase that inhibits adipogenesis. The interaction between Sirt1 and NCOR represses PPARγ activity by docking with its cofactors. SIRT1 inhibition of adipogenesis is also mediated by the deacetylation of beta catenin (CTNNB1).

Causal relations, from stimulus to outcome:
1. resveratrol (chemical) up-regulates the activity of SIRT1 by chemical activation.
  Evidence (PMID 12939617; in vitro): We show that the potent activator resveratrol, a polyphenol found in red wine, lowers the Michaelis constant of SIRT1 for both the acetylated substrate and NAD(+), and increases cell survival by stimulating SIRT1-dependent deacetylation of p53
2. SRT1720 (chemical) up-regulates the activity of SIRT1 by chemical activation.
  Evidence (PMID 18046409; Homo sapiens; Selleck): Here we describe the identification and characterization of small molecule activators of SIRT1 that are structurally unrelated to, and 1,000-fold more potent than, resveratrol.
3. SIRT1 (NAD-dependent protein deacetylase sirtuin-1) up-regulates NCOR1.
  Evidence (PMID 22395773; Homo sapiens): In differentiated adipocyte cell lines, SIRT1 inhibits adipogenesis and enhances fat mobilization through lipolysis by suppressing the activity of PPARγ. SIRT1 achieves this by promoting the assembly of a corepressor complex, involving NCoR1 and SMRT, on the promoters of PPARγ target genes to repress their transcription.
4. SIRT1 up-regulates the quantity of CTNNB1 by deacetylation.
  Evidence (PMID 27776347; Mus musculus, MEF cell): SIRT1 deacetylates β-catenin to promote its accumulation in the nucleus and thus induces the transcription of genes that block MSC adipogenesis.
5. SIRT1 destabilizes FOXO1 by deacetylation.
  Evidence (PMID 24003218; Mus musculus, skeletal muscle): SIRT1 overexpression reduces muscle wasting by blocking the activation of FoxO1 and 3
6. SIRT1 up-regulates the activity of FOXO1 by deacetylation.
  Evidence (PMID 22395773; Homo sapiens, skeletal muscle): SIRT1 controls the acetylation of FOXO transcription factors, which are important regulators of lipid and glucose metabolism as well as stress response. On the other hand, SIRT1 can also stimulate the gluconeogenic transcriptional program by deacetylating and activating FOXO1.
7. SIRT1 up-regulates NCOR2.
  Evidence (PMID 22395773; Homo sapiens): In differentiated adipocyte cell lines, SIRT1 inhibits adipogenesis and enhances fat mobilization through lipolysis by suppressing the activity of PPARγ. SIRT1 achieves this by promoting the assembly of a corepressor complex, involving NCoR1 and SMRT, on the promoters of PPARγ target genes to repress their transcription.
8. SIRT1 represses the expression of PPARG by transcriptional regulation.
  Evidence (PMID 21633182; Homo sapiens): Interestingly, SIRT1 suppresses PPARγ but activates PGC-1α , and thus affects the clock network through multiple mechanisms.
9. NCOR1 (Nuclear receptor corepressor 1) represses the expression of PPARG by transcriptional regulation.
  Evidence (PMID 22395773; Homo sapiens): In differentiated adipocyte cell lines, SIRT1 inhibits adipogenesis and enhances fat mobilization through lipolysis by suppressing the activity of PPARγ. SIRT1 achieves this by promoting the assembly of a corepressor complex, involving NCoR1 and SMRT, on the promoters of PPARγ target genes to repress their transcription.
10. CTNNB1 (Catenin beta-1) down-regulates PPARG (indirect).
  Evidence (PMID 10937998; Homo sapiens, myoblast): Wnt-10b, is a molecular switch that governs adipogenesis. Wnt signaling maintains preadipocytes in an undifferentiated state through inhibition of the adipogenic transcription factors ccaat/enhancer binding protein alpha (c/ebpalpha) and peroxisome proliferator- activated receptor gamma (ppargamma).
11. CTNNB1 down-regulates the activity of PPARG by binding.
  Evidence (PMID 16847334; Mus musculus, corneal fibroblast cell line): Oncogenic beta-catenin resists proteasomal degradation by inhibiting PPARgamma activity, which requires its TCF/LEF binding domain
12. PPARG (Peroxisome proliferator-activated receptor gamma) represses the expression of CTNNB1 by transcriptional regulation (indirect).
  Evidence (PMID 20303941; Homo sapiens): The results from mammalian one-hybrid experiments showed that functional ppar gamma was necessary for ligand-dependent inhibition of beta-catenin transactivation.
13. PPARG up-regulates Adipogenesis (phenotype) (indirect).
  Evidence (PMID 16150867; Mus musculus): Adipocyte differentiation is regulated largely through the actions of the peroxisome proliferator-activated receptor (PPAR) gamma nuclear receptor
14. FOXO1 (Forkhead box protein O1) represses the expression of PPARG by transcriptional regulation (indirect).
  Evidence (PMID 16670091; Rattus norvegicus): FOXO1 coexpression dose-dependently repressed transcription from either the PPARgamma 1 or PPARgamma2 promoter reporter by 65%, whereas insulin (100 nm, 20-24 h) either partially or completely reversed this effect.
15. FOXO1 down-regulates Adipogenesis (phenotype) (indirect).
  Evidence (PMID 12530968; Mus musculus): The present data provide a direct link between insulin signaling through Irs _ PI 3-kinase _ Akt and adipogenesis through Foxo1 phosphorylation. Inhibition of Foxo1 via phosphorylation appears to be required during the clonal expansion phase, and our data show that unrestrained Foxo1 activity prevents terminal differentiation.
  Evidence (PMID 12530968; Mus musculus): Constitutively active Foxo1 prevents the differentiation of preadipocytes, while dominant-negative Foxo1 restores adipocyte differentiation of fibroblasts from insulin receptor-deficient mice.
  Evidence (PMID 18423396; Mus musculus): Akt1/Pkb-alpha was found to be the major regulator of phosphorylation and nuclear export of Foxo1, whose presence in the nucleus strongly attenuates adipocyte differentiation.
16. NCOR2 (Nuclear receptor corepressor 2) represses the expression of PPARG by transcriptional regulation.
  Evidence (PMID 22395773; Homo sapiens): In differentiated adipocyte cell lines, SIRT1 inhibits adipogenesis and enhances fat mobilization through lipolysis by suppressing the activity of PPARγ. SIRT1 achieves this by promoting the assembly of a corepressor complex, involving NCoR1 and SMRT, on the promoters of PPARγ target genes to repress their transcription.

Genes: CTNNB1, FOXO1, NCOR1, NCOR2, PPARG, SIRT1